BM 13677
organism not stated, Comparative Toxicogenomics Database, MeSH C065280

BM 13677 results in decreased activity of protein:
- SLC25A20 (PMID 12439634)
